Regrowing the Adult Brain: NFKB Controls Functional Circuit Formation and Tissue Homeostasis in the Dentate Gyrus
Regrowing the Adult Brain: NF-κB Controls Functional Circuit Formation and Tissue Homeostasis in the Dentate Gyrus. Yvonne Imielski, et al. PLoS One. 2012;7(2):e30838. PMC3270021, F7

The dentate gyrus (left) is built from stem cells that develop to neuroblasts and type 2b progenitors that still can divide. These progenitors give rise to mature granule cells, connecting CA3 pyramidal neurons via mossy fibers. NF-κB signalling plays an important role at least in two of the processes that regulate the balance between degeneration and regeneration (tissue homeostasis) of the dentate gyrus. That is firstly axon formation and maturation from a immature type 2b neuronal progenitor (DCX+) to a mature granule cell neuron and secondly regulation of survival and energy balance of mature granule cells. yellow = cells with NF-κB on; blue = NF-κB ablated cells, NF-κB off. Right side, molecular mechanisms: Our results point to a cell autonomous mechanism by which NF-κB regulates axogenesis in newborn granule cells. Critically involved are the FOXO transcription factors and the bona fide NF-κB target gene PKA (Prkaca). A second role for NF-κB in mature granule cells is neuroprotection presumably transmitted by a PKA – phospho-CREB pathway. Ablation of NF-κB (NF-κB off) results in severe structural and behavioural defects described above.
